Curated chemical-gene interactions, Comparative Toxicogenomics Database
Organism: organism not stated

Interactions in context:
- HMGCR protein results in increased chemical synthesis of the compound (PMID 16450390, 19254925)
- [Hydroxymethylglutaryl-CoA Reductase Inhibitors binds to and results in decreased activity of and results in increased expression of HMGCR] which results in decreased abundance of the compound metabolite (PMID 30662405)

Effects on cell and tissue processes:
- the compound metabolite results in increased positive regulation of protein import into nucleus (PMID 30662405)
- [the compound metabolite results in increased positive regulation of protein import into nucleus] which affects the localization of WWTR1 protein (PMID 30662405)
- [the compound metabolite results in increased positive regulation of protein import into nucleus] which affects the localization of YAP1 protein (PMID 30662405)
- the compound metabolite results in increased positive regulation of smoothened signaling pathway (PMID 30662405)
- the compound metabolite results in increased steroid hormone mediated signaling pathway (PMID 30662405)

Compound: Mevalonic Acid (MeSH D008798)
